EC 2.4.1.17: glucuronosyltransferase (BRENDA) (part 6 of 18)

Picard, N.; Ratanasavanh, D.; Premaud, A.; Le Meur, Y.; Marquet, P. Identification of the UDP-glucuronosyltransferase isoforms involved in mycophenolic acid phase II metabolism (2005), Drug Metab. Dispos., 33, 139-146.
Organisms: Homo sapiens
Protein: isozymes UGT1A9 and UGT2B7, renal transplant patients under mycopenolate mofetil therapy
Natural substrates and products: UDP-glucuronate + mycophenolic acid -> UDP + mycophenolic acid-acyl-glucuronide (mycophenolic acid is the active metabolite of immunosuppressant mycophenolate mofetil); UDP-glucuronate + mycophenolic acid -> UDP + mycophenolic acid-phenyl-glucuronide (mycophenolic acid is the active metabolite of immunosuppressant mycophenolate mofetil)
Substrates and products: UDP-glucuronate + mycophenolic acid -> UDP + mycophenolic acid-acyl-glucuronide (isozymes UGT1A9 and UGT2B7); UDP-glucuronate + mycophenolic acid -> UDP + mycophenolic acid-phenyl-glucuronide (isozymes UGT1A9 and UGT2B7)
Metals and ions: Mg2+
Inhibitors (-): azidothymidine (selective for isozyme UGT2B7)
KM: kinetics of microsomes from different tissues; 0.16 mM for Mycophenolic acid (isozyme UGT1A9); 0.18 mM for Mycophenolic acid (liver microsomes)
Localisation: microsome
Source tissue: intestine (mucosa, isozymes UGT1A9 and UGT2B7); kidney (isozymes UGT1A9 and UGT2B7); liver (isozymes UGT1A9 and UGT2B7); mucosa (intestinal, isozymes UGT1A9 and UGT2B7)
pH optimum: 7.4 (assay at)
Temperature optimum: 37 °C (assay at)
Names used: UDP-glucuronosyltransferase; UGT

Kaji, H.; Kume, T. Regioselective glucuronidation of denopamine: marked species differences and identification of human UDP-glucuronosyltransferase isoform (2005), Drug Metab. Dispos., 33, 403-412.
Organisms: Canis lupus familiaris, Homo sapiens, Macaca fascicularis, Oryctolagus cuniculus, Rattus norvegicus
Protein: male beagles [Canis lupus familiaris]; UGT1A9 (O60656), UGT2B17 (O75795), UGT2B7 (P16662), UGT1A1 (P22309), UGT1A4 (P22310), UGT1A3 (P35503), UGT2B15 (P54855), UGT1A7 (Q9HAW7), UGT1A10 (Q9HAW8), UGT1A8 (Q9HAW9) (isozyme UGT1A6; isozyme UGT2B4; UGT1A9 (O60656): isozyme UGT1A9; isozyme UGT1A9; UGT2B17 (O75795): isozyme UGT2B17; UGT2B7 (P16662): isozyme UGT2B7; isozyme UGT2B7; UGT1A1 (P22309): isozyme UGT1A1; isozyme UGT1A1; UGT1A4 (P22310): isozyme UGT1A4; isozyme UGT1A4; UGT1A3 (P35503): isozyme UGT1A3; isozyme UGT1A3; UGT2B15 (P54855): isozyme UGT2B15; isozyme UGT2B15; UGT1A7 (Q9HAW7): isozyme UGT1A7; isozyme UGT1A7; UGT1A10 (Q9HAW8): isozyme UGT1A10; isozyme UGT1A10; UGT1A8 (Q9HAW9): isozyme UGT1A8; isozyme UGT1A8) [Homo sapiens]; cynomolgus monkey [Macaca fascicularis]; male New Zealand White [Oryctolagus cuniculus]; male Sprague-Dawley [Rattus norvegicus]
Substrates and products: UDP-alpha-D-glucuronate + diclofenac -> UDP + diclofenac O-beta-D-glucuronide [Homo sapiens]; UDP-glucuronate + 7-hydroxy-4-trifluoromethylcoumarin -> UDP + 4-trifluoromethylcoumarin 7-O-beta-D-glucuronide [Homo sapiens]; UDP-glucuronate + denopamine -> UDP + denopamine beta-D-glucuronide (product: formation of 1 product metabolite termed G1) [Rattus norvegicus, Oryctolagus cuniculus]; UDP-glucuronate + denopamine -> UDP + denopamine beta-D-glucuronide (product: formation of 1 product metabolite termed G2) [Homo sapiens]; UDP-glucuronate + denopamine -> UDP + denopamine beta-D-glucuronide (product: formation of 2 product metabolites termed G1 and G2) [Canis lupus familiaris, Macaca fascicularis]; UDP-glucuronate + trifluoperazine -> UDP + trifluoperazine beta-D-glucuronide (isozyme UGT1A4) [Homo sapiens]
Metals and ions: Mg2+ [Homo sapiens, Rattus norvegicus, Oryctolagus cuniculus, Canis lupus familiaris, Macaca fascicularis]
Inhibitors (-): diclofenac (inhibition of denopamine glucuroniation) [Homo sapiens]; DMSO (2% v/v reduces enzyme activity in liver microsomes) [Canis lupus familiaris]; DMSO (2% v/v reduces enzyme activity in liver microsomes; 2% v/v reduces enzyme activity in liver microsomes; 2% v/v reduces enzyme activity in liver microsomes; 2% v/v reduces enzyme activity in liver microsomes; 2% v/v reduces enzyme activity in liver microsomes; 2% v/v reduces enzyme activity in liver microsomes; 2% v/v reduces enzyme activity in liver microsomes; 2% v/v reduces enzyme activity in liver microsomes; 2% v/v reduces enzyme activity in liver microsomes; 2% v/v reduces enzyme activity in liver microsomes; 2% v/v reduces enzyme activity in liver microsomes) [Homo sapiens]; no effect by 1% v/v DMSO and 2% v/v methanol on denopamine glucuronidation [Canis lupus familiaris, Homo sapiens, Macaca fascicularis, Oryctolagus cuniculus, Rattus norvegicus]
KM: 0.0018 mM for denopamine (liver microsomes, substrate denopamine, pH 7.5, 37°C) [Oryctolagus cuniculus]; 0.0022 mM for denopamine (liver microsomes, substrate denopamine, pH 7.5, 37°C) [Rattus norvegicus]; 1.48 mM for denopamine (recombinant isozyme UGT2B7, substrate denopamine, pH 7.5, 37°C) [Homo sapiens]; 1.84 mM for denopamine (liver microsomes, substrate denopamine, formation of G2 product, pH 7.5, 37°C) [Macaca fascicularis]; 2.87 mM for denopamine (liver micosomes, substrate denopamine, pH 7.5, 37°C) [Homo sapiens]; 2.99 mM for denopamine (jejunum microsomes, substrate denopamine, pH 7.5, 37°C) [Homo sapiens]; 3.51 mM for denopamine (liver microsomes, substrate denopamine, formation of G2 product, pH 7.5, 37°C) [Canis lupus familiaris]; 3.91 mM for denopamine (liver microsomes, substrate denopamine, formation of G1 product, pH 7.5, 37°C) [Macaca fascicularis]; 10.18 mM for denopamine (liver microsomes, substrate denopamine, formation of G1 product, pH 7.5, 37°C) [Canis lupus familiaris]
Specific activity: 0.00011 µmol/min/mg (recombinant isozyme UGT2B17, substrate 7-hydroxy-4-trifluoromethylcoumarin, pH 7.5, 37°C) [Homo sapiens]; 0.0002 µmol/min/mg (recombinant isozyme UGT1A10, substrate 7-hydroxy-4-trifluoromethylcoumarin, pH 7.5, 37°C) [Homo sapiens]; 0.0005 µmol/min/mg (recombinant isozyme UGT2B4, substrate 7-hydroxy-4-trifluoromethylcoumarin, pH 7.5, 37°C) [Homo sapiens]; 0.0007 µmol/min/mg (recombinant isozyme UGT1A8, substrate 7-hydroxy-4-trifluoromethylcoumarin, pH 7.5, 37°C) [Homo sapiens]; 0.0014 µmol/min/mg (recombinant isozyme UGT1A4, substrate trifluoperazine, pH 7.5, 37°C) [Homo sapiens]; 0.0015 µmol/min/mg (recombinant isozyme UGT1A1, substrate 7-hydroxy-4-trifluoromethylcoumarin, pH 7.5, 37°C) [Homo sapiens]; 0.0022 µmol/min/mg (recombinant isozyme UGT1A3, substrate 7-hydroxy-4-trifluoromethylcoumarin, pH 7.5, 37°C) [Homo sapiens]; 0.0037 µmol/min/mg (recombinant isozyme UGT2B15, substrate 7-hydroxy-4-trifluoromethylcoumarin, pH 7.5, 37°C) [Homo sapiens]; 0.0037 µmol/min/mg (recombinant isozyme UGT2B7, substrate 7-hydroxy-4-trifluoromethylcoumarin, pH 7.5, 37°C) [Homo sapiens]; 0.0044 µmol/min/mg (recombinant isozyme UGT1A6, substrate 7-hydroxy-4-trifluoromethylcoumarin, pH 7.5, 37°C) [Homo sapiens]; 0.0065 µmol/min/mg (recombinant isozyme UGT1A9, substrate 7-hydroxy-4-trifluoromethylcoumarin, pH 7.5, 37°C) [Homo sapiens]; 0.0126 µmol/min/mg (recombinant isozyme UGT1A7, substrate 7-hydroxy-4-trifluoromethylcoumarin, pH 7.5, 37°C) [Homo sapiens]; 0.0191 µmol/min/mg (jejunum microsomes, substrate 7-hydroxy-4-trifluoromethylcoumarin, pH 7.5, 37°C) [Homo sapiens]; 0.0622 µmol/min/mg (liver microsomes, substrate 7-hydroxy-4-trifluoromethylcoumarin, pH 7.5, 37°C) [Homo sapiens]
Localisation: microsome [Homo sapiens, Rattus norvegicus, Oryctolagus cuniculus, Canis lupus familiaris, Macaca fascicularis]
Source tissue: jejunum [Homo sapiens]; liver [Homo sapiens, Rattus norvegicus, Oryctolagus cuniculus, Canis lupus familiaris, Macaca fascicularis]
pH optimum: 7.5 (assay at) [Homo sapiens, Rattus norvegicus, Oryctolagus cuniculus, Canis lupus familiaris, Macaca fascicularis]
Temperature optimum: 37 °C (assay at) [Homo sapiens, Rattus norvegicus, Oryctolagus cuniculus, Canis lupus familiaris, Macaca fascicularis]
Cloning: expression of isozyme UGT1A1 in insect cells using the baculovirus infection system [Homo sapiens]; expression of isozyme UGT1A10 in insect cells using the baculovirus infection system [Homo sapiens]; expression of isozyme UGT1A3 in insect cells using the baculovirus infection system [Homo sapiens]; expression of isozyme UGT1A4 in insect cells using the baculovirus infection system [Homo sapiens]; expression of isozyme UGT1A6 in insect cells using the baculovirus infection system [Homo sapiens]; expression of isozyme UGT1A7 in insect cells using the baculovirus infection system [Homo sapiens]; expression of isozyme UGT1A8 in insect cells using the baculovirus infection system [Homo sapiens]; expression of isozyme UGT1A9 in insect cells using the baculovirus infection system [Homo sapiens]; expression of isozyme UGT2B15 in insect cells using the baculovirus infection system [Homo sapiens]; expression of isozyme UGT2B17 in insect cells using the baculovirus infection system [Homo sapiens]; expression of isozyme UGT2B4 in insect cells using the baculovirus infection system [Homo sapiens]; expression of isozyme UGT2B7 in insect cells using the baculovirus infection system [Homo sapiens]
Names used: UDP-glucuronosyltransferase [Homo sapiens, Rattus norvegicus, Oryctolagus cuniculus, Canis lupus familiaris, Macaca fascicularis]; UGT [Homo sapiens, Rattus norvegicus, Oryctolagus cuniculus, Canis lupus familiaris, Macaca fascicularis]

Mori, A.; Maruo, Y.; Iwai, M.; Sato, H.; Takeuchi, Y. UDP-glucuronosyltransferase 1A4 polymorphisms in a Japanese population and kinetics of clozapine glucuronidation (2005), Drug Metab. Dispos., 33, 672-675.
Organisms: Homo sapiens
Protein: UGT1A4 (P22310) (isozyme UGT1A4; isozyme UGT1A4)
Substrates and products: UDP-glucuronate + clozapine -> UDP + clozapine beta-D-glucuronide; UDP-glucuronate + cyproheptadine -> UDP + cyproheptadine beta-D-glucuronide; UDP-glucuronate + imipramine -> UDP + imipramine beta-D-glucuronide; UDP-glucuronate + tigogenin -> UDP + tigogenin beta-D-glucuronide; UDP-glucuronate + trans-androsterone -> UDP + trans-androsterone beta-D-glucuronide
Metals and ions: Mg2+
KM: 0.007 mM for tigogenin (recombinant mutant isozyme UGT1A4 L48V, pH 8.4, 37°C); 0.008 mM for trans-androsterone (recombinant mutant isozyme UGT1A4 L48V, pH 8.4, 37°C); 0.008 mM for tigogenin (recombinant wild-type isozyme UGT1A4, pH 8.4, 37°C); 0.025 mM for clozapine (recombinant mutant isozyme UGT1A4 L48V, pH 8.4, 37°C); 0.049 mM for clozapine (recombinant wild-type isozyme UGT1A4, pH 8.4, 37°C); 0.086 mM for cyproheptadine (recombinant mutant isozyme UGT1A4 L48V, pH 8.4, 37°C); 0.228 mM for cyproheptadine (recombinant wild-type isozyme UGT1A4, pH 8.4, 37°C); 0.255 mM for trans-androsterone (recombinant wild-type isozyme UGT1A4, pH 8.4, 37°C); 0.276 mM for imipramine (recombinant mutant isozyme UGT1A4 L48V, pH 8.4, 37°C); 1.442 mM for imipramine (recombinant wild-type isozyme UGT1A4, pH 8.4, 37°C)
Variants: L48V (naturally occuring polymorphism, increased activity with trans-androsterone, imipramine, and cyproheptadine, less active with tigogenin as compared to the wild-type enzyme); isozyme UGT1A4 polymorphisms in a Japanese population, identification of 3 single nucleotides polymorphisms in exon 1, 1 in intron 1, and of 3 types of alleles with distinct SNP combinations, overview
Subunits: x * 55000, recombinant isozyme UGT1A4, SDS-PAGE
Molecular weight: 55000 Da (x * 55000, recombinant isozyme UGT1A4, SDS-PAGE)
pH optimum: 8.4 (assay at)
Temperature optimum: 37 °C (assay at)
Cloning: isozyme UGT1A4, DNA and amino acid sequence determination and analysis, expression of isozyme UGT1A4 in COS-7 cells, analysis of polymorphisms naturally occuring in a Japanese population
Names used: UDP-glucuronosyltransferase 1A4; UGT1A4

Tachibana, M.; Tanaka, M.; Masubuchi, Y.; Horie, T. Acyl glucuronidation of fluoroquinolone antibiotics by the UDP-glucuronosyltransferase 1A subfamily in human liver microsomes (2005), Drug Metab. Dispos., 33, 803-811.
Organisms: Homo sapiens
Protein: UGT1A9 (O60656), UGT1A1 (P22309), UGT1A3 (P35503), UGT1A7 (Q9HAW7) (UGT1A9 (O60656): isozyme UGT1A9; isozyme UGT1A9; UGT1A1 (P22309): isozyme UGT1A1; isozyme UGT1A1; UGT1A3 (P35503): isozyme UGT1A3; isozyme UGT1A3; UGT1A7 (Q9HAW7): isozyme UGT1A7; isozyme UGT1A7)
Natural substrates and products: the enzyme is involved acyl glucuronidation, an important metabolic pathway for fluoroquinolone antobiotics
Substrates and products: substrate specificty of isozymes of the 1A subfamily; UDP-glucuronate + beta-estradiol -> UDP + estradiol 3-beta-D-glucuronide; UDP-glucuronate + grepafloxacin -> UDP + grepafloxacin beta-D-glucuronide; UDP-glucuronate + grepafloxacin -> UDP + grepafloxacin beta-D-glucuronide (high activity with isozyme UGT1A9); UDP-glucuronate + grepafloxacin -> UDP + grepafloxacin beta-D-glucuronide (low activity with isozyme UGT1A1); UDP-glucuronate + grepafloxacin -> UDP + grepafloxacin beta-D-glucuronide (low activity with isozyme UGT1A3); UDP-glucuronate + levofloxacin -> UDP + levofloxacin beta-D-glucuronide (high activity with isozyme UGT1A1); UDP-glucuronate + levofloxacin -> UDP + levofloxacin beta-D-glucuronide (high activity with isozyme UGT1A3); UDP-glucuronate + levofloxacin -> UDP + levofloxacin beta-D-glucuronide (high activity with isozyme UGT1A7); UDP-glucuronate + levofloxacin -> UDP + levofloxacin beta-D-glucuronide (high activity with isozyme UGT1A9); UDP-glucuronate + moxifloxacin -> UDP + moxifloxacin beta-D-glucuronide (high activity with isozyme UGT1A1); UDP-glucuronate + moxifloxacin -> UDP + moxifloxacin beta-D-glucuronide (low activity with isozyme UGT1A7); UDP-glucuronate + moxifloxacin -> UDP + moxifloxacin beta-D-glucuronide (low activity with isozyme UGT1A9); UDP-glucuronate + moxifloxacin -> UDP + moxifloxacin beta-D-glucuronide (very low activity with isozyme UGT1A3); UDP-glucuronate + propofol -> UDP + propofol beta-D-glucuronide; UDP-glucuronate + sitafloxacin -> UDP + sitafloxacin beta-D-glucuronide (high activity with isozyme UGT1A1); UDP-glucuronate + sitafloxacin -> UDP + sitafloxacin beta-D-glucuronide (high activity with isozyme UGT1A9); UDP-glucuronate + sitafloxacin -> UDP + sitafloxacin beta-D-glucuronide (low activity with isozyme UGT1A3); UDP-glucuronate + sitafloxacin -> UDP + sitafloxacin beta-D-glucuronide (low activity with isozyme UGT1A7); UDP-glucuronate + trifluoroperazine -> UDP + trifluoroperazine beta-D-glucuronide
Metals and ions: Mg2+
Inhibitors (-): bilirubin (specific for isozyme UGT1A1, strong inhibition of sitafloxacin and moxifloxacin glucuronidation, moderate inhibition of levofloxacin glucuronidation, and weak inhibition of grepafloxacin glucuronidation); Mefenamic acid (specific for isozyme UGT1A9, strong inhibition of grepafloxacin glucuronidation, weak inhibition of levofloxacin, sitafloxacin and moxifloxacin glucuronidation)
KM: 1.9 mM for Sitafloxacin (isozyme UGT1A1, pH 7.4, 37°C); 1.9 mM for moxifloxacin (liver microsomes, pH 7.4, 37°C); 2.1 mM for grepafloxacin (isozyme UGT1A9, pH 7.4, 37°C); 2.1 mM for moxifloxacin (isozyme UGT1A9, pH 7.4, 37°C); 2.6 mM for levofloxacin (isozyme UGT1A9, pH 7.4, 37°C); 2.7 mM for grepafloxacin (isozyme UGT1A1, pH 7.4, 37°C); 3.4 mM for moxifloxacin (isozyme UGT1A1, pH 7.4, 37°C); 3.7 mM for Sitafloxacin (liver microsomes, pH 7.4, 37°C); 5.2 mM for grepafloxacin (liver microsomes, pH 7.4, 37°C); 6 mM for levofloxacin (isozyme UGT1A1, pH 7.4, 37°C); 6.3 mM for Sitafloxacin (isozyme UGT1A9, pH 7.4, 37°C); 10 mM for levofloxacin (liver microsomes, pH 7.4, 37°C)
Localisation: microsome
Source tissue: liver
pH optimum: 7.4 (assay at)
Temperature optimum: 37 °C (assay at)
Names used: isozyme of the 1A subfamily; isozymes of the 1A subfamily; UDP-glucuronosyltransferase; UGT

Girard, C.; Barbier, O.; Veilleux, G.; El-Alfy, M.; Belanger, A. Human uridine diphosphate-glucuronosyltransferase UGT2B7 conjugates mineralocorticoid and glucocorticoid metabolites (2003), Endocrinology, 144, 2659-2668.
Organisms: Homo sapiens
Protein: UGT2B7 (P16662) (isozyme UGT2B7, 2 allelic variants UGT2B7H268 and UGT2B7Y268)
Natural substrates and products: isozyme UGT2B7 is involved in metabolism of mineralocorticoid and glucocorticoid hormones, two-cell mechanism of aldosterone action and metabolism in the kidney
Substrates and products: UDP-glucuronate + 3alpha,5beta-tetrahydroaldosterone -> UDP + 3alpha,5beta-tetrahydroaldosterone beta-D-glucuronide (high activity); UDP-glucuronate + 5alpha-dihydroaldosterone -> UDP + 5alpha-dihydroaldosterone beta-D-glucuronide; UDP-glucuronate + 5alpha-tetrahydrocortisone -> UDP + 5alpha-tetrahydrocortisone beta-D-glucuronide; UDP-glucuronate + 5beta-tetrahydrocortisone -> UDP + 5beta-tetrahydrocortisone beta-D-glucuronide; UDP-glucuronate + aldosterone -> UDP + aldosterone beta-D-glucuronide
KM: kinetics; 0.00023 mM for 5alpha-dihydroaldosterone (isozyme UGT2B7H268, pH 7.5, 37°C); 0.00036 mM for aldosterone (isozyme UGT2B7Y268, pH 7.5, 37°C); 0.00036 mM for 5alpha-dihydroaldosterone (isozyme UGT2B7Y268, pH 7.5, 37°C); 0.00076 mM for aldosterone (isozyme UGT2B7H268, pH 7.5, 37°C); 0.00197 mM for 3alpha,5beta-tetrahydroaldosterone (isozyme UGT2B7Y268, pH 7.5, 37°C); 0.0047 mM for 3alpha,5beta-tetrahydroaldosterone (isozyme UGT2B7H268, pH 7.5, 37°C); 0.0646 mM for 5beta-tetrahydrocortisone (isozyme UGT2B7H268, pH 7.5, 37°C); 0.0647 mM for 5beta-tetrahydrocortisone (isozyme UGT2B7Y268, pH 7.5, 37°C)
Specific activity: 2 allelic variants UGT2B7H268 and UGT2B7Y268, the first being 11fold more effective in glucuronidation of aldosterone
Localisation: microsome
Source tissue: epithelium (of renal proximal tubules); kidney (isozyme UGT2B7); liver; renal tubule (proximal, epithelial cells)
pH optimum: 7.5 (assay at)
Temperature optimum: 37 °C (assay at)
Cloning: stable expression in HEK293 cells, 2 allelic variants UGT2B7H268 and UGT2B7Y268
Names used: UGT; UGT2B7; uridine diphosphate-glucuronosyltransferase

Basu, N.K.; Ciotti, M.; Hwang, M.S.; Kole, L.; Mitra, P.S.; Cho, J.W.; Owens, I.S. Differential and special properties of the major human UGT1-encoded gastrointestinal UDP-glucuronosyltransferases enhance potential to control chemical uptake (2004), J. Biol. Chem., 279, 1429-1441.
Organisms: Homo sapiens
Protein: UGT1A9 (O60656), UGT1A1 (P22309), UGT1A7 (Q9HAW7), UGT1A8 (Q9HAW9) (UGT1A9 (O60656): isozyme UGT1A9; UGT1A1 (P22309): isozyme UGT1A1; UGT1A7 (Q9HAW7): isozyme UGT1A7; UGT1A8 (Q9HAW9): isozyme UGT1A8)
Natural substrates and products: isozymes are involved in detoxification of metabolites, drugs, toxins, and environmental chemicals via conjugation to glucuronic acid, physiological roles and overlapping activities
Substrates and products: substrate specificities of isozymes, overview; UDP-glucuronate + 2',4,4',6'-tetrahydroxychalcone -> ? (isozyme UGT1A1); UDP-glucuronate + 2',4,4',6'-tetrahydroxychalcone -> ? (isozyme UGT1A7); UDP-glucuronate + 2',4,4',6'-tetrahydroxychalcone -> ? (isozymes UGT1A1, UGT1A7, and UGT1A10); UDP-glucuronate + Aloe-emodin -> UDP + Aloe-emodin beta-D-glucuronide (isozyme UGT1A7); UDP-glucuronate + anthraflavic acid -> UDP + anthraflavic acid 2-O-beta-D-glucuronide (isozyme UGT1A1); UDP-glucuronate + anthraflavic acid -> UDP + anthraflavic acid 2-O-beta-D-glucuronide (isozyme UGT1A9); UDP-glucuronate + anthraflavic acid -> UDP + anthraflavic acid 2-O-beta-D-glucuronide (isozymes UGT1A1, and UGT1A9); UDP-glucuronate + apigenin -> UDP + apigenin beta-D-glucuronide (isozyme UGT1A1); UDP-glucuronate + apigenin -> UDP + apigenin beta-D-glucuronide (isozyme UGT1A7); UDP-glucuronate + apigenin -> UDP + apigenin beta-D-glucuronide (isozymes UGT1A1, UGT1A7, and UGT1A10); UDP-glucuronate + biochanin A -> UDP + biochanin A beta-D-glucuronide (isozyme UGT1A1); UDP-glucuronate + biochanin A -> UDP + biochanin A beta-D-glucuronide (isozyme UGT1A7); UDP-glucuronate + biochanin A -> UDP + biochanin A beta-D-glucuronide (isozymes UGT1A1, UGT1A7, and UGT1A10); UDP-glucuronate + capsaicin -> UDP + capsaicin beta-D-glucuronide (isozyme UGT1A1); UDP-glucuronate + capsaicin -> UDP + capsaicin beta-D-glucuronide (isozyme UGT1A7); UDP-glucuronate + capsaicin -> UDP + capsaicin beta-D-glucuronide (isozymes UGT1A1, UGT1A7, and UGT1A10); UDP-glucuronate + chrysin -> UDP + chrysin beta-D-glucuronide (isozyme UGT1A1); UDP-glucuronate + chrysin -> UDP + chrysin beta-D-glucuronide (isozyme UGT1A7); UDP-glucuronate + chrysin -> UDP + chrysin beta-D-glucuronide (isozyme UGT1A8); UDP-glucuronate + chrysin -> UDP + chrysin beta-D-glucuronide (isozyme UGT1A9); UDP-glucuronate + chrysin -> UDP + chrysin beta-D-glucuronide (isozymes UGT1A1, UGT1A7, UGT1A8, UGT1A9, and UGT1A10); UDP-glucuronate + curcumin -> UDP + curcumin beta-D-glucuronide (isozyme UGT1A1); UDP-glucuronate + curcumin -> UDP + curcumin beta-D-glucuronide (isozyme UGT1A7); UDP-glucuronate + curcumin -> UDP + curcumin beta-D-glucuronide (isozyme UGT1A8); UDP-glucuronate + curcumin -> UDP + curcumin beta-D-glucuronide (isozymes UGT1A1, UGT1A7, UGT1A8, and UGT1A10); UDP-glucuronate + eugenol -> UDP + eugenol beta-D-glucuronide (isozyme UGT1A7); UDP-glucuronate + eugenol -> UDP + eugenol beta-D-glucuronide (isozymes UGT1A7, and UGT1A10); UDP-glucuronate + genistein -> UDP + genistein beta-D-glucuronide (isozyme UGT1A1); UDP-glucuronate + genistein -> UDP + genistein beta-D-glucuronide (isozyme UGT1A7); UDP-glucuronate + genistein -> UDP + genistein beta-D-glucuronide (isozymes UGT1A1, UGT1A7, and UGT1A10); UDP-glucuronate + naringenin -> UDP + naringenin beta-D-glucuronide (isozyme UGT1A1); UDP-glucuronate + naringenin -> UDP + naringenin beta-D-glucuronide (isozyme UGT1A7); UDP-glucuronate + naringenin -> UDP + naringenin beta-D-glucuronide (isozymes UGT1A1, UGT1A7, and UGT1A10); UDP-glucuronate + phloretin -> UDP + phloretin beta-D-glucuronide (isozyme UGT1A7); UDP-glucuronate + phloretin -> UDP + phloretin beta-D-glucuronide (isozyme UGT1A8); UDP-glucuronate + phloretin -> UDP + phloretin beta-D-glucuronide (isozymes UGT1A7, UGT1A8, and UGT1A10); UDP-glucuronate + quercetin -> UDP + quercetin beta-D-glucuronide (isozyme UGT1A1); UDP-glucuronate + quercetin -> UDP + quercetin beta-D-glucuronide (isozyme UGT1A7); UDP-glucuronate + quercetin -> UDP + quercetin beta-D-glucuronide (isozymes UGT1A1, UGT1A7, and UGT1A10); UDP-glucuronate + quinazarin -> UDP + quinazarin beta-D-glucuronide (isozyme UGT1A1); UDP-glucuronate + quinazarin -> UDP + quinazarin beta-D-glucuronide (isozyme UGT1A7); UDP-glucuronate + quinazarin -> UDP + quinazarin beta-D-glucuronide (isozymes UGT1A1, UGT1A7, and UGT1A10); UDP-glucuronate + quinizarin -> UDP + quinizarin beta-D-glucuronide (isozyme UGT1A7); UDP-glucuronate + thymol -> UDP + thymol beta-D-glucuronide (isozyme UGT1A7)
Substrates and products: UDP-glucuronate + thymol -> UDP + thymol beta-D-glucuronide (isozymes UGT1A7, and UGT1A10)
Inhibitors (-): curcumin; nordihydroguaiaretic acid
KM: kinetics; kinetics, different isozymes, pH-values, and substrates; 0.004 mM for chrysin (isozyme UGT1A1, pH 7.6, 37°C); 0.005 mM for chrysin (isozyme UGT1A1, pH 6.4, 37°C); 0.0068 mM for phloretin (isozyme UGT1A8, pH 7.0, 37°C); 0.0084 mM for eugenol (isozyme UGT1A10, pH 7.6, 37°C); 0.01 mM for anthraflavic acid (isozyme UGT1A1, pH 6.4 or pH 7.6, 37°C); 0.01 mM for anthraflavic acid (isozyme UGT1A9, pH 7.6, 37°C); 0.0159 mM for eugenol (isozyme UGT1A7, pH 6.4, 37°C); 0.0245 mM for eugenol (isozyme UGT1A10, pH 6.4, 37°C); 0.0257 mM for eugenol (isozyme UGT1A7, pH 8.5, 37°C); 0.045 mM for phloretin (isozyme UGT1A10, pH 6.4, 37°C); 0.0964 mM for phloretin (isozyme UGT1A7, pH 6.4, 37°C); 0.1 mM for curcumin (isozyme UGT1A1, pH 6.4, 37°C); 0.1 mM for curcumin (isozyme UGT1A7, pH 7.6, 37°C); 0.1 mM for curcumin (isozyme UGT1A8, pH 7.0, 37°C); 0.1 mM for curcumin (isozymes UGT1A1 and UGT1A10, pH 6.4, 37°C)
Specific activity: substrate specificities of isozymes
Localisation: microsome
Source tissue: adrenal gland (isozyme UGT1A7); bone marrow (isozyme UGT1A8); colon (isozyme UGT1A9); epithelium (mucosal epithelial layer of the gastrointestinal tract); gastrointestinal tract; ileum (isozyme UGT1A1); jejunum (isozyme UGT1A1); jejunum (isozymes UGT1A9); jejunum (isozymes UGT1A9 and UGT1A1); kidney (isozyme UGT1A9); liver (isozyme UGT1A1); tissue distribution and expression patterns of isozymes UGT1A1, and UGT1A7-10; tissue distribution and expression patterns of isozymes, overview; mucosa (mucosal epithelial layer of the gastrointestinal tract); rectum (isozyme UGT1A9); stomach (isozyme UGT1A7); stomach (isozyme UGT1A8); stomach (isozymes UGT1A7 and UGT1A8); thyroid gland (isozyme UGT1A7); uterus (isozyme UGT1A1)
pH optimum: 6.4-7.6 (assay at)
Temperature optimum: 37 °C (assay at)
Cloning: expression of isozymes in COS-1 cells; expression of isozymes in COS-1 cells, DNA sequence determination and analysis of isozyme UGT1A9
Names used: UDP-glucuronosyltransferase; UGT

Lepine, J.; Bernard, O.; Plante, M.; Tetu, B.; Pelletier, G.; Labrie, F.; Belanger, A.; Guillemette, C. Specificity and regioselectivity of the conjugation of estradiol, estrone, and their catecholestrogen and methoxyestrogen metabolites by human uridine diphospho-glucuronosyltransferases expressed in endometrium (2004), J. Clin. Endocrinol. Metab., 89, 5222-5232.
Organisms: Homo sapiens
Protein: isozymes UGT1A1, UGT1A3, UGT1A8, UGT1A9, UGT1A10, and UGT2B7
Natural substrates and products: isozymes facilitate the excretion of estrogens to glucuronides, the most abundant estrogen conjugates
Substrates and products: 4-hydroxyestrone + UDP-glucuronate -> UDP + 4-hydroxyestrone-4-O-beta-D-glucuronide; UDP-glucuronate + 2-hydroxyestrone -> UDP + 2-hydroxyestrone beta-D-glucuronide; UDP-glucuronate + 2-methoxyestrone -> UDP + 2-methoxyestrone beta-D-glucuronide; UDP-glucuronate + 4-methoxyestrone -> UDP + 4-methoxyestrone beta-D-glucuronide; UDP-glucuronate + estradiol -> UDP + estradiol beta-D-glucuronide; UDP-glucuronate + estrone -> UDP + estrone beta-D-glucuronide
Metals and ions: Mg2+
KM: different kinetic profiles of isozymes with different hormone substrates, overview
Localisation: membrane; microsome
Source tissue: uterine endometrium (isozyme UGT2B7); uterus (isozyme UGT2B7)
pH optimum: 7.5 (assay at)
Cloning: expression of UGT1A and UGT2B isozymes in HEK293 cells
Names used: UGT; uridine diphosphate glucuronosyltransferase

Jinno, H.; Saeki, M.; Saito, Y.; Tanaka-Kagawa, T.; Hanioka, N.; Sai, K.; Kaniwa, N.; Ando, M.; Shirao, K.; Minami, H.; Ohtsu, A.; Yoshida, T.; Saijo, N.; Ozawa, S.; Sawada, J. Functional characterization of human UDP-glucuronosyltransferase 1A9 variant, D256N, found in Japanese cancer patients (2003), J. Pharmacol. Exp. Ther., 306, 688-693.
Organisms: Homo sapiens
Protein: UGT1A9 (O60656) (isozymes UGT1A1, UGT1A7, UGT1A9, naturally occuring UGT1A9 mutant D256N, the latter from a japanese cancer patient)
Substrates and products: in contrast to isozymes UGT1A1 and UGT1A7, the isozyme UGT1A9 does not show polymorphism influencing the glucuronidation activity of SN-38; UDP-glucuronate + 7-ethyl-10-hydroxycampothecin -> UDP + 7-ethyl-10-hydroxycampothecin 1-O-beta-D-glucuronide (i.e. SN-38, isozymes UGT1A1, UGT1A7, and UGT1A9)
Metals and ions: Mg2+
KM: 19.3 mM for 7-ethyl-10-hydroxycampothecin (recombinant wild-type isozyme UGT1A9, pH.4, 37°C); 44.4 mM for 7-ethyl-10-hydroxycampothecin (recombinant UGT1A9 mutant D256N isozyme, pH.4, 37°C)
Localisation: membrane
Source tissue: liver (isozyme UGT1A1 and UGT1A9)
Variants: mutant isozyme UGT1A9 D256N is isolated from a japanese cancer patient, site-directed mutagenesis for expression plasmid construction, the mutant shows less than 5% of wild-type isozyme activity with 7-ethyl-10-hydroxycampothecin as substrate, the naturally occuring mutant isozyme might be involved in irinotecan metabolism in vivo
pH optimum: 7.4 (assay at)
Temperature optimum: 37 °C (assay at)
Cloning: expression of wild-type and mutant D256N enzymes in COS-1 cells
Names used: UDP-glucuronosyltransferase 1A9; UGT1A9

Kurkela, M.; Morsky, S.; Hirvonen, J.; Kostiainen, R.; Finel, M. An active and water-soluble truncation mutant of the human UDP-glucuronosyltransferase 1A9 (2004), Mol. Pharmacol., 65, 826-831.
Organisms: Homo sapiens
Protein: UGT1A9 (O60656) (isozyme UGT1A9; isozyme UGT1A9)
Substrates and products: substrate specificities of wild-type and recombinant soluble mutant isozyme UGT1A9; UDP-glucuronate + 1-naphthol -> UDP + 1-naphthol beta-D-glucuronide; UDP-glucuronate + 4-nitrophenol -> UDP + 4-nitrophenol beta-D-glucuronide; UDP-glucuronate + entacapone -> UDP + entacapone beta-D-glucuronide; UDP-glucuronate + scopoletin -> UDP + scopoletin beta-D-glucuronide; UDP-glucuronate + umbelliferone -> UDP + umbelliferone beta-D-glucuronide
Metals and ions: Mg2+
Inhibitors (-): Triton X-100 (inhibition of recombinant soluble isozyme UGT1A9)
KM: kinetics
Localisation: membrane (integral)
Variants: either detergent binding to the transmembrane helix within the full-length isozyme UGT1A9 or removal of this helix affect the interaction of the enzyme with its aglycone substrate in a similar manner
pH optimum: 7.4 (assay at)
Temperature optimum: 37 °C (assay at)
Cloning: expression of isozyme UGT1A9 lacking 45 residues of the C-terminus including the trans-membrane helix, enzyme mutant is His6-tagged at the shortened C-terminus, detergent-free expression as soluble protein in insect cells
Purification: recombinant His-tagged isozyme UGT1A9 mutant from insect cells by nickel affinity chromatogaphy
Names used: UDP-glucuronosyltransferase; UGT

Takeda, S.; Ishii, Y.; Iwanaga, M.; Mackenzie, P.I.; Nagata, K.; Yamazoe, Y.; Oguri, K.; Yamada, H. Modulation of UDP-glucuronosyltransferase function by cytochrome P450: evidence for the alteration of UGT2B7-catalyzed glucuronidation of morphine by CYP3A4 (2005), Mol. Pharmacol., 67, 665-672.
Organisms: Homo sapiens
Protein: UGT2B7 (P16662) (isozyme UGT2B7; isozyme UGT2B7)
Natural substrates and products: UDP-glucuronate + morphine -> UDP + morphine-3-beta-D-glucuronide (regioselectivity of activity is altered by cytochrome P450 enzyme CYP3A4 so that the ratio of morphine activation/detoxification is increased)
Substrates and products: UGT2B7 interacts with CYP3A4, the latter reduces UGT2B7 activity in detergent n-octylglucoside treated recombinant COS-cell microsomes; UDP-glucuronate + morphine -> UDP + morphine-3-beta-D-glucuronide (regioselective)
Metals and ions: Mg2+
KM: 0.2 mM for morphine (isozyme UGT2B7 in COS-1 cell microsomes, pH 7.8, 37°C, in presence with CYP2C9); 0.38 mM for morphine (isozyme UGT2B7 in COS-1 cell microsomes, pH 7.8, 37°C); 0.48 mM for morphine (isozyme UGT2B7 in COS-1 cell microsomes, pH 7.8, 37°C, in presence with CYP1A2); 1.18 mM for morphine (liver microsomes, pH 7.8, 37°C); 3.71 mM for morphine (isozyme UGT2B7 in COS-1 cell microsomes, pH 7.8, 37°C, in presence with CYP3A4)
Specific activity: 999 µmol/min/mg
Localisation: membrane; microsome
Source tissue: liver
pH optimum: 7.8 (assay at)
Temperature optimum: 37 °C (assay at)
Cloning: coexpression of isozyme UGT2B7 with either CYP3A4, CYP1A2 or CYP2C9 cytochrome P450 enzymes in COS-1 cells, coexpression alters the kinetic properties of isozyme UGT2B7
Names used: UDP-glucuronosyltransferase; UGT; UGT2B7

Kakuda, S.; Oka, S.; Kawasaki, T. Purification and characterization of two recombinant human glucuronyltransferases involved in the biosynthesis of HNK-1 carbohydrate in Escherichia coli (2004), Protein Expr. Purif., 35, 111-119.
Organisms: Homo sapiens
Natural substrates and products: enzyme are involved in biosynthesis of HNK-1 carbohydrate
Substrates and products: the recombinant GlcAT-P is highly specific for terminal type II structure, Galbeta1-4GlcNAc, while the recombinant GlcAT-S recognizes type I, Galbeta1-3GlcNAc, and type II structures; UDP-glucuronate + asialo-orosomucoid -> UDP + asialo-orosomucoid beta-D-glucuronide (acceptor is a glycoprotein, preferred substrate); UDP-glucuronate + paragloboside -> UDP + paragloboside beta-D-glucuronide (acceptor is a glycolipid, activity requires phosphatidylinositol)
Activators (+): phosphatidylinositol (highly required for activity of GlcAT-P and GlcAT-S with paraglobosid and other glycolipids); sphingomyelin (almost indispensable activator of GlcAT-P as to glycoprotein acceptors)
Inhibitors (-): asialo-orosomucoid (inhibits activity with paragloboside); lacto-N-biose (22% inhibition of recombinant GlcAT-P and 77.3% of recombinant GlcAT-S at 5 mM); lactose (24.5% inhibition of recombinant GlcAT-S at 5 mM, no inhibition of recombinant GlcAT-P); N-acetyllactosamine (87.4% inhibition of recombinant GlcAT-P and 83.7% of recombinant GlcAT-S at 5 mM)
KM: kinetics
Specific activity: 0.45 µmol/min/mg (purified recombinant GlcAT-S with substrate asialo-orosomucoid); 1.11 µmol/min/mg (purified recombinant GlcAT-P with substrate asialo-orosomucoid)
Source tissue: nervous system
Subunits: x * 32000, recombinant GlcAT-P and GlcAT-S, SDS-PAGE
Molecular weight: 32000 Da (x * 32000, recombinant GlcAT-P and GlcAT-S, SDS-PAGE)
pH optimum: 6.5 (assay at)
Temperature optimum: 37 °C (assay at)
Cloning: functional expression of FLAG-tagged enzymes GlcAT-P and GlcAT-S in Escherichia coli strain BL21 as soluble proteins
Purification: soluble recombinant FLAG-tagged enzymes GlcAT-P and GlcAT-S, 1233fold and 7511fold, respectively, from Escherichia coli by affinity chromatographic steps
Names used: GlcAT-P; GlcAT-S; glucuronyltransferase